MNXR144616: Crotonobetaine-CoA Ligase

Reaction: ATP + Crotono-betaine + CoA = ADP + crotonobetainyl-CoA + phosphate
Not balanced or not checked.
Compounds:
- ATP (MNXM3; chebi:30616), C10H12N5O13P3, charge -4, SMILES NC1=NC=NC2=C1N=CN2[C@@H]1O[C@H](COP(=O)([O-])OP(=O)([O-])OP(=O)([O-])[O-])[C@@H](O)[C@H]1O
- Crotono-betaine (MNXM724515; chebi:3926), C8H16NO, charge 1, SMILES C/C=C/C(=O)C[N+](C)(C)C
- CoA (MNXM727276; chebi:57287), C21H32N7O16P3S, charge -4, SMILES CC(C)(COP(=O)([O-])OP(=O)([O-])OC[C@H]1O[C@@H](N2C=NC3=C2N=CN=C3N)[C@H](O)[C@@H]1OP(=O)([O-])[O-])[C@@H](O)C(=O)NCCC(=O)NCCS
- ADP (MNXM40333; chebi:456216), C10H12N5O10P2, charge -3, SMILES NC1=NC=NC2=C1N=CN2[C@@H]1O[C@H](COP(=O)([O-])OP(=O)([O-])[O-])[C@@H](O)[C@H]1O
- crotonobetainyl-CoA (MNXM732837; chebi:60933), C28H44N8O17P3S, charge -3, SMILES CC(C)(COP(=O)([O-])OP(=O)([O-])OC[C@H]1O[C@@H](N2C=NC3=C2N=CN=C3N)[C@H](O)[C@@H]1OP(=O)([O-])[O-])[C@@H](O)C(=O)NCCC(=O)NCCSC(=O)/C=C/C[N+](C)(C)C
- phosphate (MNXM9; chebi:43474), HO4P, charge -2, SMILES [H]OP(=O)([O-])[O-]

The same reaction in each source database:
- ModelSEED rxn08269 (Crotonobetaine-CoA Ligase; CTBTCAL2): ATP + CoA + crotonobetaine = ADP + Phosphate + crotonobetainyl-CoA
